Slc2a6
Organism: Mus musculus
Protein name: Solute carrier family 2, facilitated glucose transporter member 6

Ligands in cell-cell communication lists:
D-Glucose: listed by MEBOCOST; metabolite transporter